MNXR148686: Acyl-CoA:1-O-alkyl-2-acetyl-sn-glycerol O-acyltransferase

Reaction: CoA + 1-O-Alkyl-2-acetyl-3-acyl-sn-glycerol = Acyl-CoA + a 1-O-alkyl-2-acetyl-sn-glycerol
Not balanced or not checked.
EC numbers: 2.3.1.125 (1-alkyl-2-acetylglycerol O-acyltransferase)

The same reaction in each source database:
- ModelSEED rxn06666 (Acyl-CoA:1-O-alkyl-2-acetyl-sn-glycerol O-acyltransferase; R04363): Acyl-CoA + 1-Alkyl-2-acetyl-sn-glycerol = CoA + 1-O-Alkyl-2-acetyl-3-acyl-sn-glycerol
